EC 4.2.2.21: chondroitin-sulfate-ABC exolyase

Reaction catalysed:
- Exolytic removal of Delta(4)-unsaturated disaccharide residues from the non-reducing ends of both polymeric chondroitin/dermatan sulfates and their oligosaccharide fragments
Other names: chondroitin ABC eliminase; chondroitin ABC lyase; chondroitinase; chondroitinase ABC; chondroitin sulfate ABC exoeliminase; chondroitin sulfate ABC exolyase; chondroitin sulfate ABC lyase; ChS ABC lyase; ChS ABC lyase II
Comments:
- Degrades a variety of glycosaminoglycans of the chondroitin-sulfate-and dermatan-sulfate type.
- Chondroitin sulfate, chondroitin-sulfate proteoglycan and dermatan sulfate are the best substrates but the enzyme can also act on hyaluronan at a much lower rate.
- The related enzyme EC 4.2.2.20 has the same substrate specificity but produces a mixture of oligosaccharides of different sizes that are ultimately degraded to tetra- and disaccharides.
- Both enzymes act by the removal of a relatively acidic C-5 proton of the uronic acid followed by the elimination of a 4-linked hexosamine, resulting in the formation of an unsaturated C4-C5 bond on the hexuronic acid moiety of the products.
- Formerly EC 4.2.2.4 and EC 4.2.99.6.
Class: Lyases (EC 4.-.-.-) > Carbon-oxygen lyases (EC 4.2.-.-) > Acting on polysaccharides (EC 4.2.2.-)
Cofactors recorded on its proteins: Ca(2+) (2), Mg(2+) (2)

Swiss-Prot proteins (3 in 3 organisms):
- Bacteroides thetaiotaomicron: chonabc (C5G6D7)
- Bacteroides thetaiotaomicron (strain ATCC 29148 / DSM 2079 / JCM 5827 / CCUG 10774 / NCTC 10582 / VPI-5482 / E50): chonabc (Q8A2I1)
- Proteus vulgaris: ChABCII (C7S340)
